ergoline-8-carboxylic acid (cpd23372) in ModelSEED biochemistry

formula C16H16N2O2, charge 0, mass 268.0; SMILES C[NH+]1CC(C(=O)[O-])=C[C@@H]2c3cccc4[nH]cc(c34)C[C@H]21; InChIKey RJNCJTROKRDRBW-TZMCWYRMSA-N

Synonyms: paspalate; paspalic acid

MetaCyc CPD-12359

Formed in:
- O2 + Elymoclavine => H2O + H+ + ergoline-8-carboxylic acid (rxn21777)
- Lysergic acid => ergoline-8-carboxylic acid (rxn21778)
- NADPH + O2 + H+ + elymoclavine aldehyde => H2O + NADP + ergoline-8-carboxylic acid (rxn48343)